maltose:phosphate 1-beta-D-glucosyltransferase
KEGG reaction R06040

Equation:
Maltose + Orthophosphate <=> D-Glucose + beta-D-Glucose 1-phosphate

Compounds:
* Orthophosphate (C00009, H3PO4)
* D-Glucose (C00031, C6H12O6)
* beta-D-Glucose 1-phosphate (C00663, C6H13O9P)

Enzymes:
* maltose phosphorylase (EC 2.4.1.8)

Comment:
* Same as: R01555
